Pantothenate and CoA biosynthesis; rn01100 Metabolic pathways in Acinetobacter baumannii ATCC 19606 = CIP 70.34 = JCM 6841
Subsystem of Curated model of A. baumannii ATCC 19606 (BioModels MODEL2406250008), a genome-scale metabolic model of Acinetobacter baumannii ATCC 19606 = CIP 70.34 = JCM 6841. It holds 5 reactions and 4 genes.

reaction | equation | compartment | EC | gene rule | PMID
R03018: ATP:pantothenate 4'-phosphotransferase | Pantothenate + ATP => ADP + D-4'-Phosphopantothenate | cytoplasm | 2.7.1.33 | PROKKA_00401 | -
R04231: (R)-4'-Phosphopantothenate:L-cysteine ligase | D-4'-Phosphopantothenate + CTP + L-Cysteine => CMP + Diphosphate + (R)-4'-Phosphopantothenoyl-L-cysteine | cytoplasm | 6.3.2.5 | PROKKA_01772 | -
R03269: N-[(R)-4'-Phosphopantothenoyl]-L-cysteine carboxy-lyase | (R)-4'-Phosphopantothenoyl-L-cysteine => CO2 + Pantetheine 4'-phosphate | cytoplasm | 4.1.1.36 | PROKKA_01772 | -
R03035: ATP:pantetheine-4'-phosphate adenylyltransferase | Pantetheine 4'-phosphate + ATP => Diphosphate + Dephospho-CoA | cytoplasm | 2.7.7.3 | PROKKA_00074 | -
R00130: ATP:dephospho-CoA 3'-phosphotransferase | Dephospho-CoA + ATP => ADP + CoA | cytoplasm | 2.7.1.24 | PROKKA_00800 | -

Genes: PROKKA_00800, PROKKA_00401, PROKKA_00074, PROKKA_01772